Chlorpyrifos (part 1 of 4)
Mus musculus, Comparative Toxicogenomics Database, MeSH D004390

Chlorpyrifos results in increased expression of mRNA:
- Aamdc, Aamp, Aar2, Abca17, Abcb1a, Abcc12, Abhd16a, Abhd17a, Abhd8, Abi1, Abi3, Ablim2, Acaa1a, Acat2, Acd, Acer2, Ackr2, Aco1, Acp2, Acp6, Acrbp, Acsf2, Actl6b, Actn4, Actr1a, Acvr1b, Acvrl1, Acy1, Adam15, Adam23, Adap1, Adcy4, Adcyap1r1, Add1, Adgra3, Adgre5, Adgrf5, Adgrg1, Adgrl4, Adipor2, Adissp, Adm, Adora2a, Adprs, Adra2a, Adrb1, Adrm1, Afap1l1, Agap3, Agfg1, Agfg2, Ago1, Agpat1, Agpat2, Agtr1a, Agtrap, Ahcyl2, Ahdc1, Aifm2, Ak4, Ak8, Akirin1, Akirin2, Akr1a1, Akt1, Akt1s1, Alad, Alas1, Aldh3b1, Alg3, Alkbh1, Alkbh6, Alpl, Amdhd2, Amhr2, Amigo2, Anapc10, Anapc11, Anapc16, Ank, Ankrd10, Ankrd13b, Ankrd37, Ankrd39, Ankrd54, Ankrd9, Anks1, Ano7, Ano8, Antkmt, Anxa2, Anxa4, Anxa5, Ap1m1, Ap1s1, Ap2a2, Ap2m1, Ap2s1, Ap3b2, Ap3s1, Ap5s1, Apba3, Aph1a, Aplnr, Apold1, Aprt, Arf1, Arf4, Arf5, Arf6, Arfip2, Por, Arhgap1, Arhgap25, Arhgap26, Arhgap33, Arhgap40, Arhgap44, Arhgdia, Arhgef1, Arhgef16, Arhgef25, Arhgef40, Arid3b, Arl15, Arl2, Arl5c, Arpin, Asb10, Asb13, Ascc1, Ascl2, Asic3, Atat1, Atg4b, Atg4d, Atn1, Atoh7, Atox1, Atp13a1, Atp1b2, Atp5f1d, Atp5mc2, Atp6v0a1, Atp6v0b, Atp6v0d1, Atp6v0e, Atp6v1b1, Atp6v1b2, Atp6v1f, Atp6v1g1 (PMID 37019170)
- Atraid, Atxn2, Atxn2l, Atxn7l3, Aup1, Aurkaip1, B3galt5, B3gat3, B4galt3, Babam2, Bad, Bag5, Bahd1, Baiap2l1, Bak1, Banf1, Banp, Batf, Bcar1, Bcar3, Bcas2, Bckdha, Bcl2a1d, Bcl3, Bcl6, Bcl6b, Bcl7b, Bcl9l, Bdh2, Bend7, Bet1l, Bhlhe40, Bicdl1, Blcap, Bloc1s4, Blvra, Blvrb, Bmp10, Bmp6, Bmper, Bmyc, Bod1, Bok, Bola2, Borcs5, Borcs6, Bri3, Itm2c, Brk1, Bscl2, Bsg, Bst2, Btbd2, Btbd6, Btg2, Btnl12, Bub3, C1qtnf4, C2cd2, C2cd2l, Cab39, Cables1, Cacng7, Cactin, Cacul1, Cadm4, Calcrl, Camk1g, Camk2d, Camk2n2, Camsap2, Camsap3, Cant1, Capn1, Capn15, Capn3, Capns1, Card10, Card14, Carm1, Casc3, Caskin2, Casp14, Castor1, Cbarp, Cbfa2t3, Cbln3, Cbx6, Cby1, Ccdc107, Vma22, Ccdc126, Ccdc13, Ccdc134, Ccdc166, Ccdc201, Ccdc42, Ccdc51, Ccdc85b, Ccdc97, Ccl12, Ccl24, Ccl25, Ccl27a, Ccl3, Ccm2, Ccm2l, Ccnq, Cd151, Cd207, Cd248, Cd276, Cd300lg, Cd320, Cd34, Cd36, Scarb1, Cd63, Cdan1, Cdc40, Cdc42, Cdc42bpg, Cdc42ep2, Cdc42se1, Cdh23, Cdh24, Cdip1, Cdipt, Cdk14, Cdk15, Cdk5, Cdr2, Cdr2l, Cds1, Cdx1, Ceacam12, Ceacam14, Cebpa, Cebpb, Cebpd, Celsr3, Cenpv, Cenpx, Cers2, Cfap43, Cfap54, Cfap58, Cfap70, Cfap95, Cfl1, Cgrrf1, Chchd2 (PMID 37019170)
- Chd7, Chka, Chmp1a, Chmp6, Chn1, Chn2, Chp2, Chpf, Chrd, Chrna4, Chst1, Chst15, Chst9, Ciart, Cib2, Cic, Cimap2, Cipc, Cirbp, Cisd2, Ckb, Clasrp, Clcn6, Cldn4, Clec11a, Clec14a, Clic1, Clk3, Clk4, Cln3, Cln5, Clps, Cltb, Cmtm4, Cmtm6, Cmtm7, Cnn2, Cnn3, Cnnm1, Cnot8, Cnp, Cnpy3, Cntfr, Coa8, Cog1, Col4a4, Col5a3, Commd10, Commd7, Comt, Copa, Cope, Cops7a, Cops8, Copz1, Coq10a, Coq10b, Coq8b, Coro1b, Cotl1, Cox14, Cox16, Cox4i2, Cox6a1, Cox6b2, Cox7a2, Cox7a2l, Cplx1, Cplx2, Cpm, Cpne5, Crb3, Creb3, Crebrf, Crebzf, Creg1, Crip2, Crlf1, Crppa, Crtap, Crtc2, Cryba4, Crybb1, Crybb3, Crybg2, Crym, Cryzl1, Cryzl2, Csf2ra, Csk, Csnk1d, Csnk1e, Csnk1g2, Csnk2b, Csrnp1, Csrp3, Ctdnep1, Ctdsp1, Cthrc1, Ctif, Ctnnd1, Ctns, Ctrl, Cts3, Cts6, Ctsa, Ctsb, Ctsd, Ctsh, Ctsq, Cttnbp2nl, Ctu1, Ctxn1, Cuta, Cwc25, Cx3cl1, Cxcl10, Cxcl12, Cxxc1, Cxxc5, Cyb561, Cyb561d2, Cyb5r4, Cygb, Cyp1a1, Cyp27b1, Cyp2c70, Cyp4b1, Cyp4f13, Cyp4f17, Dact3, Dad1, Dalrd3, Daxx, Dazap1, Dbndd1, Dbnl, Dbp, Dbx1, Dcaf5, Dcakd, Dchs1, Dclk2, Dctn2, Dcun1d2, Dcun1d4, Dda1, Ddah2, Ddit4, Ddost (PMID 37019170)
- Ddr1, Ddrgk1, Ddt, Ddx47, Deaf1, Dedd2, Dennd1c, Dennd2b, Depp1, Dexi, Dgat1, Dgcr2, Dgcr6, Dgka, Dhcr7, Dhrs1, Dhrs11, Dipk1a, Dipk1b, Dipk2a, Dlc1, Dlg2, Dlg5, Dlgap4, Dlk1, Dll1, Dll4, Dmac1, Dnah8, Dnai2, Dnajb1, Dnajc4, Dnajc5, Dnal4, Dnd1, Dnm2, Dnmbp, Dnmt3l, Doc2g, Dock6, Dpagt1, Dpf2, Dph2, Dpm2, Dpm3, Dram2, Drap1, Dtx2, Dtx3, Dtymk, Dusp22, Dusp23, Dusp28, Dusp3, Dusp5, Dusp7, Dvl1, Dvl2, Dxo, Dync2i2, Dynlrb1, Dynlt1f, Dysf, E2f4, Ech1, Echdc2, Ecscr, Edc3, Edem2, Edn1, Eepd1, Efcab14, Efcab15, Efhd2, Efna4, Egfl7, Egln1, Egln2, Egr3, Ehd1, Ehmt2, Ei24, Eif3f, Eif4e2, Eif4enif1, Eif4h, Eif5a, Eif6, Elmo2, Elob, Elof1, Elovl1, Elovl4, Elp5, Emc10, Emc6, Emcn, Eml2, Enah, Eng, Enho, Eno1, Enoph1, Epb41l4a, Ephb4, Epn1, Epn2, Epor, Eps8l2, Ercc1, Erf, Erfl, Erg, Erg28, Ergic1, Ergic3, Esam, Ess2, Ets1, Etv4, Eva1b, Evi5, Evpl, Evx1, Exoc3l, Exoc3l2, Exoc3l4, Exog, Exosc4, Ext2, Extl3, F2rl1, Faap20, Fabp3, Fads6, Faf2, Faim, Fam110d, Fam124a, Fam131a, Fam162b, Fam167b, Fam171a2, Fam174a, Fam219a, Fam220a, Fam222a, Fam234a, Fam241a, Fam3c (PMID 37019170)
- Fam53a, Fam53c, Sack1d, Farp1, Farsa, Fastk, Fastkd3, Fau, Fbl, Fbll1, Fbrs, Fbrsl1, Fbxl16, Fbxl19, Fbxl20, Fbxl6, Fbxo15, Fbxo21, Fbxo30, Fbxo42, Fbxo46, Fbxo6, Fbxo7, Fbxw4, Fbxw5, Fbxw9, Fcho1, Fcna, Fdft1, Fdx1, Fgd5, Fgfr1, Fgfr2, Fgfrl1, Fhl2, Fhl3, Fibcd1, Fibp, Fig4, Filip1l, Fis1, Fjx1, Fkbp1a, Fkbp6, Fkbp8, Flcn, Flot1, Flot2, Flvcr2, Flywch2, Fmnl2, Fmnl3, Fndc10, Fndc5, Fntb, Folr1, Folr2, Foxc1, Foxj2, Foxn3, Fpgs, Frmd5, Frmd8, Fscn1, Fth1, Ftl1, Fuca2, Fuom, Furin, Fuz, Fxr2, Fyn, Fzd7, Fzr1, G6pc3, Gabarap, Gadd45b, Gadd45gip1, Gal3st3, Gale, Galk1, Gapdh, Garnl3, Gba1, Gbp4, Gbp6, Gbp9, Gdf9, Gdpd3, Gemin7, Get4, Gga1, Gga2, Gga3, Ggh, Ghdc, Ghrh, Gipc3, Gipr, Git1, Git2, Gja4, Gjc2, Gkn2, Glb1, Glis2, Glmp, Gmip, Gmppa, Gnas, Gnb2, Gng3, Gnptg, Golph3, Gorasp2, Gpaa1, Gpd2, Gper1, Gpi1, Gpn2, Gpr107, Gpr137, Gpr137b, Gpr146, Gpr157, Gpr180, Ackr5, Gpr19, Gpr4, Gprc5c, Gps2, Gpsm1, Gpx4, Gramd1a, Gramd4, Grap, Grb10, Grcc10, Grhpr, Grik3, Grina, Grk2, Gsc, Gtf2h4, Gtpbp1, Guca1a, Gucy1a1, Gulp1, Gypa, H13 (PMID 37019170)
- H1f10, H2-Ab1, H2aj, H2-D1, Hamp, Hba-a1, Hbb-bt, Hcar1, Hcfc2, Hdac10, Hdac3, Hdac7, Helz2, Hes1, Hey1, Hfe, Hhex, Hid1, Higd1a, Higd1b, Higd2a, Hilpda, Hint2, Hlcs, Hlx, Hmga1, Homer3, Hoxa1, Hoxa13, Hp, Hpca, Hs3st1, Hsd17b14, Hsd17b2, Hsf4, Hspbp1, Hunk, Hyal2, Iah1, Id1, Id3, Idnk, Ier2, Ier5l, Ifi47, Ifit1, Ifit1bl1, Ifitm10, Ifitm2, Ifitm3, Ifngr1, Ift22, Ift25, Ift27, Igf2r, Igfbp7, Ikzf4, Il17d, Il1r1, Il23a, Il3ra, Hacl2, Impdh1, Inafm1, Ino80e, Inpp5d, Insc, Insl6, Ip6k1, Ip6k2, Ipo13, Iqgap2, Iqsec1, Irak2, Irf2bp1, Irf2bp2, Irf2bpl, Irf3, Irgq, Irx3, Isca1, Isg15, Isoc2a, Ist1, Itga5, Itm2b, Itpka, Itpkb, Jagn1, Jchain, Jmjd4, Jmjd6, Josd2, Jpt1, Jtb, Jun, Jund, Kank3, Katnbl1, Kcmf1, Kcnb1, Kcnh1, Kcnh2, Kcnip2, Kcnj13, Kcnj8, Kcnk18, Kcnq2, Kcnq4, Kcp, Kctd13, Kctd15, Kctd17, Kctd2, Kctd21, Kdelr1, Kdelr2, Kdm4c, Kdm6b, Khdc4, Kif13b, Kif5a, Kif9, Kifc3, Kirrel3, Klf14, Klf16, Klf2, Klhdc1, Klhdc3, Klhdc8b, Klhl18, Klhl7, Klk4, Kpna4, Krt14, Krt16, Krt79, Krtcap2, Krtcap3, Kxd1, Lad1, Lag3, Lama2, Lamtor1, Lamtor5, Lasp1, Lax1, Ldaf1, Ldb1 (PMID 37019170)
- Ldlrap1, Lemd2, Leng9, Lepr, Lfng, Lgalsl, Lhx8, Lima1, Limd2, Lims2, Lin37, Lipg, Lix1l, Lmbr1, Lmbr1l, Lmtk2, Lnpep, Lpar2, Lpcat3, Lrfn1, Lrfn3, Lrfn4, Lrp10, Lrp3, Lrp8, Lrrc15, Lrrc28, Lrrc41, Lrrc42, Lrrc4b, Lrrc75a, Lrrc8a, Lrrn2, Lsm12, Ltbp4, Ltbr, Ltk, Ltv1, Ly6e, Ly6h, Ly96, Lypla2, Lzts2, M6pr, Macrod1, Mad2l2, Maea, Maf1, Magel2, Majin, Mak, Maml1, Man2c1, Mansc1, Map1lc3b, Map1s, Map2k2, Map2k5, Map2k7, Map3k10, Mapk11, Mapk3, Mapk7, Mapk8ip1, Mapk8ip2, Mapre3, Mapt, Marchf3, Marchf5, Marchf9, Mark2, Mark3, Mark4, Mast1, Mat2b, Max, Maz, Mbd6, Mboat7, Mbp, Mcam, Mcrip1, Mdga1, Med12l, Med16, Med25, Med26, Med27, Med28, Mef2b, Mef2d, Megf11, Megf6, Meis3, Men1, Meox2, Mettl23, Mettl26, Mex3d, Mfap2, Mfng, Slc75a1, Mfsd2a, Slc60a2-ps2, Slc61a1, Mgat1, Mgat5, Mgrn1, Micu1, Mief2, Mier2, Mif, Mink1, Mip, Misp3, Mkln1, Mknk2, Mlc1, Mlf2, Mllt1, Mlxip, Mme, Mmp12, Mmgt2, Mmp15, Mms19, Mob3c, Mocs3, Mogs, Mon1a, Morn1, Mospd3, Mpdu1, Mpp2, Mpp7, Mpped2, Mprip, Mpzl1, Mras, Mrgbp, Mri1, Mrm3, Mrpl17, Mrpl38, Mrpl43, Mrpl52, Mrpl54, Mrps14, Mrps17, Mrps18b, Mrps24 (PMID 37019170)
- Mrps26, Mrps34, Msmo1, Msrb1, Msrb3, Msx2, Mt1, Mt3, Mtch1, Mtx1, Muc1, Muc15, Mucl3, Mus81, Musk, Mvb12a, Mvk, Mxi1, Myd88, Mydgf, Myg1, Myl12a, Myo1c, Mypop, N4bp1, Naa12, Naa80, Nab2, Nadk, Naga, Naglu, Nagpa, Napa, Naxe, Ncbp2as2, Nck2, Nckap1l, Nckap5l, Nckipsd, Ncoa3, Ncstn, Ndel1, Ndfip1, Ndn, Ndrg1, Ndufa11, Ndufa2, Ndufa7, Ndufab1, Ndufv3, Necap2, Nectin1, Nectin2, Nedd8, Nek8, Neurl2, Nfe2l2, Nfe2l3, Nherf2, Niban2, Nipsnap1, Nkain2, Nkiras2, Nlk, Nme1, Nnat, Nob1, Noc4l, Nog, Nop10, Nop2, Nop9, Nos1ap, Nosip, Notch3, Notch4, Nova2, Npdc1, Npm3, Npr1, Npr3, Nptx1, Nptxr, Nr1h2, Nr2c1, Nr2c2ap, Nr4a1, Nrbp1, Nrcam, Nrm, Nrros, Nsf, Nt5c3b, Ntf5, Ntng2, Ntpcr, Nucb1, Nudt16l1, Nudt22, Nudt3, Numb, Numbl, Oaz1, Oaz2, Oaz3, Omp, Or10ak16, Or2v1, Orai2, Ormdl3, Osbp2, Osgin2, Ost4, Otub1, Otub2, Otulinl, Ovol2, Oxsr1, Oxtr, P2rx1, P4ha1, Pabir1, Pabpn1, Pacsin3, Pafah1b3, Pak6, Pald1, Palm, Papln, Pappa, Paqr7, Pard6a, Pard6b, Patl1, Patl2, Patz1, Pawr, Pax2, Paxx, Pcbp3, Pcbp4, Pcdh12, Pcdhgb4, Pcdhgb7, Pced1a, Pcgf2, Pcif1, Pdcd10, Pdcd7, Pde5a (PMID 37019170)
- Pde8a, Pde9a, Pdgfa, Pdgfb, Pdgfrb, Pdk1, Pdlim2, Pdlim7, Pdxp, Pdzd9, Pear1, Pebp1, Pef1, Pelo, Pelp1, Pex14, Pex16, Pex5, Pex6, Pfkfb3, Pfkl, Pfn1, Pgam1, Pgap2, Pgap6, Pgbd5, Pgf, Pgls, Pgp, Phactr2, Phaf1, Phb2, Phc1, Phc2, Phf11a, Phf11b, Phf13, Phf23, Phf5a, Phlda1, Phyhipl, Pianp, Pias4, Picalm, Pigc, Pigs, Pigt, Pigu, Pigx, Pigyl, Pik3cd, Pip4p1, Pip5k1a, Pisd, Pithd1, Pitpnm2, Pkd2l2, Pkmyt1, Pla2g12a, Pla2g15, Plagl1, Plaur, Plbd2, Pld3, Plekha4, Plekhf1, Plekhg2, Plekhg5, Plekhh3, Plekhj1, Plin4, Plk2, Plod3, Plpp1, Plpp7, Plppr2, Plscr3, Plvap, Plxna2, Plxna4, Pml, Pmm2, Pnpo, Pnrc1, Podxl2, Pofut2, Pofut4, Pold4, Polm, Polr1h, Polr2c, Polr2d, Polr2e, Polr2h, Polr2l, Polr3g, Polr3gl, Pomgnt2, Pomp, Ppan, Ppard, Pparg, Ppdpf, Ppfia1, Ppic, Ppip5k1, Ppme1, Ppp1r11, Ppp1r13l, Ppp1r16b, Ppp1r18, Ppp1r2, Ppp1r35, Ppp1r37, Ppp1r9b, Ppp2cb, Ppp2r1a, Ppp2r5a, Ppp4c, Ppt2, Pptc7, Ppy, Prag1, Prcc, Prdx5, Preb, Prelid1, Prelid2, Prkag1, Prkce, Prkch, Prkcsh, Prkra, Prl2b1, Prl3b1, Prl3c1, Prmt2, Proser2, Prr12, Prr13, Prr3, Prr5l, Prr7, Prrg2, Prrt1, Prss12, Psenen, Psmb10, Psmb2, Psmb3 (PMID 37019170)
- Psmb5, Psmb8, Psmf1, Psmg2, Psmg3, Psmg4, Psrc1, Ptch2, Ptdss1, Ptges, Ptms, Ptov1, Ptpa, Ptpn5, Ptprb, Ptprn, Ptrhd1, Pttg1, Purg, Pusl1, Pxdc1, Pxmp4, Pycr2, Pygo2, Qtrt1, R3hcc1, R3hdm4, Rab10, Rab11a, Rab11b, Rab11fip3, Rab11fip5, Rab12, Rab13, Rab1b, Rab22a, Rab28, Rab29, Rab30, Rab32, Rab35, Rab39a, Rab3a, Rab40c, Rab5c, Rabgef1, Rac1, Rack1, Rad23a, Rad9a, Ralgps1, Ramp2, Rapgef5, Rara, Rarg, Rasgef1a, Rasip1, Rasl10a, Rasl10b, Rasl11b, Rasl12, Rassf1, Rassf5, Rb1, Rbck1, Rbm12b1, Rbm14, Rbm20, Rbms2, Rbpms, Rbx1, Rce1, Rchy1, Reep5, Rela, Relb, Repin1, Rer1, Retreg3, Rfk, Rflnb, Rfx1, Rfxank, Rfxap, Rgcc, Rgl2, Rgma, Rgs3, Rhbdd3, Rhbdf2, Rhbdl3, Rhd, Rhob, Rhoc, Ric3, Ric8a, Rilpl1, Rilpl2, Rims2, Riox1, Ripk2, Ripor1, Rlf, Rmnd5b, Rnaset2b, Rnf114, Rnf115, Rnf126, Rnf14, Rnf144a, Rnf145, Rnf181, Rnf187, Rnf208, Rnf225, Rnf34, Rnf4, Rnf40, Rnf41, Rnf5, Rnft2, Rnh1, Rnls, Rnpepl1, Rnps1, Rogdi, Romo1, Rpain, Rpia, Rpl12, Rpl13, Rpl18, Rpl18a, Rpl26, Rpl27, Rpl28, Rpl29, Rpl30, Rpl31, Rpl38, Rpl41, Rpl8, Rplp0, Rplp1, Rpn2, Rpp21, Rpp25l, Rprml, Rps11, Rps13 (PMID 37019170)
- Rps14, Rps15, Rps16, Rps17, Rps19, Rps19bp1, Rps2, Rps20, Rps21, Rps26, Rps27, Rps28, Rps29, Rps3, Rps6kb2, Rpsa, Rpusd1, Rragd, Rras, Rrp1b, Rsrp1, Rsu1, Rtkn, Rtl1, Rtn2, Rtn4rl1, Rtp4, Rubcn, Rufy3, Rundc1, Rundc3a, Rxrb, S100a13, S100a14, S100a16, S1pr1, S1pr3, S1pr4, Sac3d1, Samd1, Samd10, Samd14, Samd4b, Samtor, Saysd1, Scaf1, Scamp3, Scamp5, Scand1, Scarf1, Scel, Scfd2, Scimp, Scn3b, Scn4a, Scn8a, Scpep1, Scrn1, Scube3, Sdc3, Sde2, Sdf2, Sdhaf1, Sdhaf3, Sdhc, Sec11a, Sec13, Sec14l1, Sec61b, Sec61g, Selenom, Selenow, Sema6a, Sema6b, Sema6c, Senp3, Septin4, Septin5, Serf2, Serinc2, Serpine1, Sertad1, Sertad3, Sez6l2, Sf3a2, Sf3b4, Sf3b5, Sfrp2, Sgk2, Sgk3, Sgms1, Sgta, Sh2b1, Sh2b2, Sh2b3, Sh2d3c, Sh3bgrl3, Mnmip1, Sh3gl1, Sh3glb2, Sh3rf2, Sh3tc1, Shank3, Sharpin, Shb, She, Shfl, Shisa7, Shld1, Shpk, Shroom1, Siae, Sik3, Sin3b, Sirt6, Slc11a2, Slc12a5, Slc12a9, Slc13a4, Slc15a3, Slc15a4, Slc16a12, Slc16a3, Slc16a4, Slc18a1, Slc22a17, Slc23a4, Slc25a1, Slc25a10, Slc25a11, Slc25a19, Slc25a22, Slc25a25, Slc25a29, Slc25a39, Slc25a51, Slc26a10, Slc26a7, Slc28a2, Slc29a4, Slc2a1, Slc2a3, Slc2a9, Slc30a2, Slc30a6, Slc31a2, Slc35a4, Slc35b2, Slc35b4, Slc35h1 (PMID 37019170)
- Slc35f5, Slc39a1, Slc39a13, Slc45a3, Slc45a4, Slc46a1, Slc4a11, Slc50a1, Slc52a3, Slc5a5, Slc5a6, Slc66a2, Slc6a18, Slc6a2, Slc7a6, Slc9a1, Slc9a2, Slco4a1, Slfn5, Slx1b, Slx9, Smad1, Smad4, Smad6, Smagp, Smco4, Smg9, Smim12, Tzmp1, Smim3, Smim40, Smpdl3b, Smtn, Smurf2, Snap47, Snap91, Snapc2, Snca, Snd1, Snhg16, Snn, Snrk, Snrpa, Snrpb, Snrpc, Snrpg, Snrpn, Snupn, Snx14, Snx18, Snx21, Snx24, Snx3, Snx30, Snx7, Sorbs3, Sorcs1, Sox12, Sox13, Sox18, Sox7, Spacdr, Spata20, Spcs1, Spem1, Spindoc, Spire2, Sppl3, Spred1, Spry4, Spsb2, Src, Srf, Srgap3, Srm, Srprb, Srr, Srrd, Ssbp2, Ssbp4, Ssna1, Ssr2, St3gal1, St3gal6, St6galnac2, St7, St7l, St8sia2, Stam, Stambp, Stard3, Stc1, Stk16, Stk39, Stk40, Stmn2, Ston2, Stpg1, Stra6, Strada, Stradb, Strip2, Strn4, Stum, Stx2, Stx6, Stxbp1, Stxbp2, Stxbp3, Sult4a1, Sult6b2, Sumf1, Sun2, Suox, Susd3, Susd6, Svbp, Swsap1, Syce2, Syngr1, Syngr2, Synpo2l, Sys1, Syt14, Syt17, Sytl2, Syvn1, T, Tacr3, Tacstd2, Tada3, Taf10, Taf11, Taf1c, Taf6l, Tagln2, Tamalin, Tamm41, Tanc1, Tap2, Tapbp, Tax1bp3, Tbc1d10a, Tbc1d17, Tbc1d20, Tbc1d22a, Tbc1d30, Tbc1d4, Tbc1d7, Tbccd1 (PMID 37019170)
- Tbkbp1, Tbx18, Tbx2, Tbx5, Tbxa2r, Tcf15, Tcim, Tcn2, Tctn3, Tdrd1, Tecr, Tepsin, Tesk1, Tesk2, Tex261, Tex264, Tex30, Tex51, Tfap2a, Tfrc, Tgfb1i1, Tgfbrap1, Tgtp1, Thap11, Thap3, Thap4, Thap7, Thsd1, Ticam1, Timm29, Tjap1, Tkfc, Tlcd3b, Tlcd5, Tle2, Tle5, Tlr12, Tm2d1, Tm2d2, Tm6sf2, Tm7sf3, Tmbim1, Tmbim6, Tmc7, Tmcc1, Tmed1, Tmed3, Tmed4, Tmed9, Tmem100, Tmem106a, Tmem106c, Tmem107, Tmem109, Tmem11, Tmem115, Tmem119, Tmem121, Tmem123, Tmem125, Tmem129, Tmem144, Tmem147, Tmem161a, Tmem165, Tmem168, Tmem176b, Tmem177, Tmem181a, Tmem184b, Tmem198, Tmem208, Tmem214, Tmem221, Tmem222, Tmem240, Tmem248, Tmem256, Tmem258, Tmem259, Tmem33, Tmem39b, Tmem43, Tmem44, Tmem59, Tmem59l, Tmem60, Tmem62, Tmem72, Tmem94, Tmem97, Tmem9b, Tmsb10b, Tmub1, Tmub2, Tnfaip1, Tnfaip8l1, Tnfrsf10b, Tnfrsf1a, Tnfrsf23, Tnfrsf25, Tnk2, Cnot12, Tns2, Tns3, Tns4, Tob2, Tomm22, Tomm40, Tor1aip1, Tor2a, Tpcn1, Tpgs1, Tpi1, Tpm3, Tprn, Tpst2, Traf4, Trank1, Trappc14, Trappc2l, Trappc4, Trappc6a, Trib1, Trim27, Trim3, Trim46, Trim47, Trim62, Trim8, Triobp, Trip6, Trir, Trmt112, Trmt61a, Trnau1ap, Trp53i11, Trp53i13, Trp53rka, Trpc3, Trpm1, Trpv2, Tsen34, Tsen54, Tsga10, Tsga10ip, Tspan15, Tspan3, Tspan31, Tspan33 (PMID 37019170)
- Tspo2, Tsr3, Tssc4, Ttc39c, Ttc7b, Ttyh3, Tubb3, Tulp4, Tusc1, Tusc2, Tut1, Twf2, Txlnb, Txn2, Txndc12, Tymp, Tysnd1, Ubac2, Ubald1, Ubald2, Ubap2, Ubap2l, Ubb, Ube2h, Ube2m, Ube2q1, Ube2r2, Ube2z, Ubl7, Ubtd1, Ubxn7, Uchl1, Uck1, Uckl1, Ucp2, Ulk1, Unc119, Unc119b, Unc50, Upk1a, Uqcc6, Uqcrq, Usb1, Ushbp1, Usp10, Usp21, Usp30, Usp31, Utp4, Vasp, Vav3, Vax2, Vcam1, Vcf1, Vegfb, Vegfc, Vipas39, Vmp1, Vnn1, Vps26b, Vps28, Vps37a, Vps37b, Vps37d, Vps72, Vstm5, Vti1b, Vwa1, Wasf1, Washc3, Wbp11, Wbp2, Wdcp, Wdr1, Wdr45b, Wdr82, Wdr83os, Wdsub1, Wdtc1, Whamm, Wnt3, Wnt5b, Wscd1, Wtip, Wwc1, Xkr4, Xpo6, Xylb, Ybx2, Yif1a, Yipf2, Yipf3, Ypel3, Ythdf1, Zbtb34, Zbtb45, Zbtb46, Zbtb7b, Zc3h10, Zc3h3, Zc3hc1, Zdbf2, Zdhhc12, Zdhhc13, Zdhhc16, Zdhhc18, Zdhhc4, Zdhhc7, Zdhhc8, Zfand3, Zfp184, Zfp189, Zfp354a, Zfp358, Zfp36, Zfp362, Zfp366, Zfp37, Zfp385a, Zfp385c, Zfp395, Zfp414, Zfp423, Zfp428, Zfp444, Zfp454, Zfp456, Zfp46, Zfp467, Zfp503, Zfp513, Zfp574, Zfp579, Zfp580, Zfp598, Zfp622, Zfp623, Zfp653, Zfp706, Zfp768, Zfp771, Zfp865, Zfpl1, Zfyve21, Zmiz2, Zmynd19, Znhit2, Znrd2, Zscan21, Zswim8 (PMID 37019170)
- Zyx (PMID 37019170)
- A2m, Aass, Abca6, Abca8a, Abca8b, Abhd15, Abra, Acap1, Ackr1, Acot12, Acp5, Adam10, Adig, Adrb2, Akap6, Alb, Angptl3, Apoa1, Apoa4, Aqp1, Arhgap22, Arhgap27, Arhgap30, Arhgdig, Arhgef18, Arhgef3, Armc9, Arpp21, Art4, Asb17, Asb2, Atp2b4, Atp5mc1, Atp8b4, B4galt4, Bdkrb1, Boll, Brsk2, C1rb, C2, C3, C8a, C9, Ca2, Ca5a, Cav3, Ccdc27, Ccl17, Ccl9, Ccrl2, Cd82, Ceacam18, Ces2h, Chodl, Chrne, Cib3, Cited4, Cnnm2, Cntnap2, Col9a1, Comp, Cpox, Crmp1, Csf2rb, Csf2rb2, Csta2, Cstdc1, Ctcfl, Ctsg, Cyp2c40, Cyp2d10, Cyp7a1, Dapk2, Dapk3, Dcaf8l, Dhh, Dhrs7c, Dhrs9, Dmc1, Dnajb11, Dnase1l3, Dock2, Dok7, Dpys, Dsg3, Dusp8, Efhc2, Egr1, Elane, Enpp2, Etnk2, F13b, F2, F7, Fam187b, Fam20a, Fbxl22, Fermt3, Fgf13, Fgg, Fn3k, Fosb, Foxa2, Gab3, Gabra4, Gabrd, Gbx1, Gda, Gdf10, Gja10, Gja5, Glipr1, Gng7, Gp1bb, Grip2, Gsg1, Gzmk, H2al1m, H2-Q10, H2-T23, H2-T24, Haao, Hapln4, Hba-a2, Hbb-bs, Hbq1b, Hcn2, Hgfac, Hhip, Hif3a, Hmx1, Hpd, Hpgds, Hsh2d, Hspb8, Ier3, Ifi204, Ifi205, Ifi207, Igf1, Igfals, Igtp, Il18rap, Il23r, Il31, Inhbb, Insm2, Irag2, Irf1, Irgm2 (PMID 32715474)
- Isx, Itgb2, Itgb3, Itih3, Jade1, Junb, Kcnc1, Kcne3, Kcnh4, Kcnk7, Kcnq3, Kcnt1, Kdf1, Kif19a, Kmo, Kng1, Krt5, Krt83, Lcp1, Lctl, Lefty2, Lin7a, Sofu1, Lrat, Lrg1, Lrp11, Lrp2bp, Lrrc26, Lrrtm3, Ly6k, Lyl1, Lypd10, Magea8, Map3k20, Mat1a, Matk, Mctp1, Meltf, Mgst2, Mill1, Mmp19, Mmp25, Mmp8, Mpo, Mpp4, Mptx1, Mrgprf, Mro, Mst1, Mtnr1a, Pwwp3b, Mustn1, Myadm, Mybpc3, Myf6, Myo1a, Nags, Ncald, Ncf4, Ndufb11b, Ngp, Nhlrc4, Nkx2-4, Nmnat3, Nodal, Nol3, Nol4, Notch1, Notch2, Npy5r, Nr0b2, Nsg2, Oc90, Oit3, Opalin, Or2l13b, Or51a25, Or52m1, Or5p67, Otogl, Pclo, Pcyt1b, Pdcd1, Pde10a, Pde4b, Pfkp, Phf11d, Phospho1, Phyhip, Pik3ap1, Pirb, Pla2g1b, Plek2, Plg, Pnma5, Pnpla1, Pon1, Popdc3, Pou5f1, Ppfibp2, Ppp1r15a, Prap1, Prl8a8, Prlr, Prnp, Prorsd1, Psma8, Ptafr, Ptbp3, Ptpre, Pxn, Rab3b, Rab6b, Rab9b, Rac2, Ramp1, Rarres1, Rasgrp1, Rax, Rbp2, Rex2, Rgs1, Rgs9, Rnase6, Rora, Rs1, Rxfp4, Ryr2, Saa3, Samd13, Sash3, Scgb2b24, Scml4, Fut2b, Sec14l4, Sema3a, Serpina3a, Serpina6, Serpina7, Serpinb7, Serpinb9d, Sfta2, Shisal1, Sirt4, Slc10a1, Slc10a4, Slc10a6, Slc16a10, Slc22a4, Slc41a2 (PMID 32715474)
- Slc46a3, Snorc, Sox6, Spata17, Spdef, Spns2, Stpg2, Svop, Syn2, Tal2, Tas2r108, Tbx4, Tc2n, Tenm3, Tex13b, Tex19.2, Tex47, Tfdp2, Tff3, Tgm3, Tlcd4, Tlr13, Tmem132c, Tmem40, Tmem9, Tmsb15b1, Tnfrsf14, Topaz1, Tox2, Traf7, Trappc9, Trf, Trim29, Trim43b, Trim58, Trpm2, Ugt3a1, Unc5a, Vnn3, Vrk2, Vtn, Vwa8, Vxn, Wdfy4, Wfdc3, Wnt3a, Zc3hav1, Zfy1, Zg16, Zic5, Zpld1 (PMID 32715474)
- Aloxe3, Angptl4, Apobr, Arap3, Arid5a, Arrdc3, Asns, Atf3, Atf4, Atf5, B3gnt5, Cacng3, Cd300ld3, Cd5l, Cd93, Chac1, Cldn5, Cpeb1, Creb5, Ctla2a, Cyb5r1, Ddit3, Ddr2, Dtna, Dusp16, Duxbl1, Eprs1, Niban1, Fgf21, Gimap6, Glod5, Gpcpd1, Gpr160, Hcrtr1, Herpud1, Hmox1, Hoxd3, Hpse, Icam2, Itk, Lactbl1, Lars2, Lvrn, Mir670hg, Mmrn2, Mthfd2, Muc5b, Myh7b, Myl1, Neat1, Npc1l1, Odc1, Ostn, Pagr1a, Pck2, Pecam1, Pkd1l3, Pmaip1, Robo4, Rp1l1, Rpl9-ps6, Samsn1, Sema3g, Sesn2, Sh3tc2, Shmt2, Slc16a14, Slc16a6, Slc3a2, Slc6a9, Slc7a1, Slc7a3, Slc7a5, Snhg12, Sox17, Sp6, Spata31d1a, Stc2, Thbs4, Tie1, Tmem184a, Trib3, Trim63, Trim66, Trp53, Trpc2, Tuba8, Vegfa, Vil1, Vsig2, Xpo1 (PMID 34289071)
- Agt, Alk, Amigo1, Arih2, Camk2b, Ccar1, Cck, Chpt1, Cryab, Dusp1, E4f1, Efhd1, Fbxo3, Fbxo45, Fos, Gas2, Gnaq, Hexim2, Huwe1, Inha, Mef2c, Myo5a, Nudc, Otud7b, Pcsk2, Pdcd4, Ppp3ca, Reck, Rnf144b, Rtn4rl2, Selenop, Sema4b, Sema4g, Senp2, Slc2a8, Spdya, Sycp3, Tgfa, Tgfb2, Timp3, Ube2i, Ubox5, Usp2, Usp7, Zbtb16, Zeb1, Znrf1 (PMID 20350560)
- Apaf1, Bax, Bcl2l1, Bcl2l11, Bmf, C1ORF159, Casp1, Casp7, Dnaaf19, Cd40, Cd40lg, Commd4, Ctss, Cyld, Dpysl4, Fas, Fasl, Foxi1, Gadd45a, Grb2, Jph3, Map1lc3a, Pik3c3, Spata2, Tnfrsf11b, Traf2 (PMID 27737797)
- Cdc27, Fbxo9, Hspa4, Park7, Psen2, Rgs4, Ubc, Ube2k (PMID 29156651)
- Cyp19a1, Dio1, Mir143, Mir505, Slco1c1, Tshb (PMID 36769379)
- Fmo2, Ldha, Nqo1, Scd1, Sod2 (PMID 32955216)
- Prss1, Prss2, Prss3, Slc34a1, Slc6a19 (PMID 33987351)
- Atm, Ccl4, Hspa5, Tnfsf10 (PMID 22515965)
- Bbc3, Casp3, Casp9, Cdkn1a (PMID 30378422)
- Cat, Gpx1, Gpx2, Sod1 (PMID 32602772)
- Gabra2, Gabrb3, Gad1, Grin2a (PMID 36113784)
- Dio3, Esr1, Gja1 (PMID 34571837)
- Nefl, Rbfox3, Syp (PMID 26018426)
- Afp, Kdr (PMID 25137620)
- App, Gsk3b (PMID 29665406)
- Avpr1a, Esr2 (PMID 25889763)
- Chd9, Zfp36l2 (PMID 30621213)
- Il1b, Nlrp3 (PMID 33839396)
- Nes, Pnpla6 (PMID 23220036)
- Nfkb1, Timp1 (PMID 36152060)
- Nos2, Ptgs2 (PMID 29709151)
- Ache (PMID 26210949)
- Cyp1a2 (PMID 29097212)
- Gabra1 (PMID 36796608)
- Ngfr (PMID 27163631)
- Nr1i3 (PMID 22310298)

Chlorpyrifos results in decreased expression of mRNA:
- A1cf, Aaas, Aadat, Aars1, Aasdh, Aatf, Abat, Abca1, Abcb6, Abcc8, Abcd2, Abce1, Abhd13, Abl2, Ablim1, Acaca, Acad11, Acad12, Acad9, Acadl, Acadsb, Acadvl, Acan, Acbd3, Acbd5, Acly, Aco2, Acot12, Acsl1, Acsm1, Actr2, Actr6, Acvr1, Mapda, Adam10, Adam9, Adamts15, Adamts20, Adamts5, Adamts6, Adamts8, Adat1, Add2, Adgb, Adpgk, Adrb3, Adss1, Aen, Aff3, Afg2a, Aggf1, Agk, Agl, Agpat5, Agps, Ahcy, Ahcyl1, Ahi1, Ahsa1, Akap1, Akap10, Akap11, Akap5, Akap6, Akap9, Akr1d1, Akt3, Aldh18a1, Aldh1l2, Aldh5a1, Aldob, Alg10, Alg11, Alms1, Als2, Amd1, Amdhd1, Amigo3, Ammecr1l, Amotl1, Anapc5, Angel2, Ank1, Ankhd1, Ankmy2, Ankrd11, Ankrd2, Ankrd26, Ankrd28, Ankrd33b, Ankrd50, Anln, Ano2, Ano3, Ano4, Anp32b, Anp32e, Aoc1, Aoc1l2, Ap1g1, Ap3s2, Ap4e1, Apbb2, Apc2, Apol11b, Appbp2, Aptx, Aqp4, Aqp7, Aqr, Arap2, Arel1, Arfgef1, Arfgef3, Arg1, Arhgap11a, Arhgap19, Arhgap20, Arhgap35, Arhgap42, Arid2, Arid5b, Arl4c, Arl5a, Arrdc3, Art4, As3mt, Asb3, Asb5, Ascc2, Ascc3, Ash2l, Asns, Asphd2, Atad1, Atad2, Atad2b, Atad5, Atf2, Atf6, Atf7ip, Atl1, Atl3, Atm, Atp2a3, Atp5me, Atp5po, Atp7b, Atp8a2, Atr, Mmab (PMID 37019170)
- Atrnl1, Aunip, Aurka, Aven, Avil, Azi2, B3gnt5, Qtgal, B9d1, Barx1, Bbox1, Bbs1, Bbs10, Bbs12, Bbs2, Bcas1, Bche, Bclaf1, Bglap3, Bivm, Blm, Vps50, Blmh, Bltp2, Bltp3a, Bltp3b, Blzf1, Bms1, Bora, Bpnt2, Brca1, Brca2, Brd8, Brd9, Brsk1, Btbd8, Btd, Bub1b, C1galt1, C2cd4c, C3, Caap1, Cab39l, Cabin1, Cacna1e, Cad, Calca, Calm2, Camkk2, Canx, Capn7, Caprin2, Caps2, Ca3, Ca9, Carf, Carhsp1, Carns1, Cars1, Casd1, Cass4, Cast, Cbfb, Cbl, Cbs, Zng1, Cbx1, Cbx3, Cbx5, Cc2d2a, Ccdc14, Ccdc15, Ccdc157, Ccdc170, Ccdc171, Ccdc186, Ccdc191, Ccdc38, Ccdc50, Ccdc6, Ccdc66, Ccdc77, Ccdc82, Ccdc88a, Ccdc88b, Ccl7, Ccnc, Ccne2, Ccng1, Ccnh, Ccnt1, Ccny, Ccp110, Ccr2, Cct7, Cd163, Cd177, Cd2bp2, Cd72, Cda, Cdc16, Cdc20, Cdc25a, Cdc45, Cdc5l, Cdca8, Cdh19, Cdhr2, Cdk12, Cdk5rap2, Cdkn1c, Cdkn3, Cdv3, Cebpz, Celf5, Cemip2, Cenpc1, Cenpe, Cenpf, Cenph, Cenpl, Cenpn, Cenpq, Cenps, Cenpw, Cep120, Cep126, Cep131, Cep162, Cep170b, Cep192, Cep250, Cep290, Cep295, Cep41, Cep57l1, Cep63, Cep68, Cep70, Cep72, Cep78, Cerkl, Cfap74, Cfap77, Cfap91, Cfdp1, Cggbp1, Cgnl1, Chaf1a, Chaf1b, Champ1 (PMID 37019170)
- Chd1l, Chd4, Chd8, Chdh, Chi3l1, Chil3, Chml, Chst13, Chsy1, Chsy3, Cidea, Cilk1, Cirsr, Ciz1, Ckap2l, Ckap5, Clca1, Clcc1, Clcn3, Clec16a, Clec2l, Clec4d, Clpb, Clpx, Clstn2, Cluh, Cmbl, Cmss1, Cmtr2, Cnnm2, Cnot6, Cntn2, Cntnap5c, Cntrl, Coa7, Coch, Cog3, Cog6, Coil, Col11a1, Col11a2, Col26a1, Col2a1, Col9a1, Col9a3, Colec12, Cop1, Coq3, Coq8a, Cpap, Cpn1, Cpn2, Cpsf2, Cpsf3, Cramp1, Crb2, Crbn, Crebbp, Crnkl1, Crot, Crybb2, Crybg3, Cse1l, Csf3r, Csnk1a1, Csnk1g1, Cstf3, Ctbp2, Ctbs, Ctc1, Ctcf, Cttn, Cul3, Cul5, Cul7, Cux1, Cwf19l2, Cxcl5, Cxcr4, Cyfip1, Cyld, Cyp2u1, Cyp51, Dars2, Dbf4, Dbr1, Dbt, Dcaf1, Dcaf15, Dcaf7, Dcdc2a, Dclre1a, Dcst1, Dcst2, Dctd, Ddb1, Ddi2, Ddx1, Ddx10, Ddx21, Ddx27, Ddx31, Ddx39b, Ddx42, Ddx52, Ddx55, Ddx6, Degs2, Dek, Dennd5b, Denr, Depdc1a, Dgcr8, Dgke, Dgkh, Dgki, Dhdh, Dhx29, Dhx36, Dhx37, Diaph3, Dicer1, Dido1, Diras2, Dis3, Dis3l, Disc1, Dkk1, Dld, Dlgap5, Dlst, Dmap1, Dmrt2, Dmxl1, Dna2, Dnaaf5, Dnah10, Dnah5, Dnai4, Dnajc13, Dnajc2, Dnajc21, Dnajc3, Dnajc9, Dnm1, Dnmt1, Dnmt3a, Dnph1, Dock4, Dock8 (PMID 37019170)
- Dok2, Dok5, Donson, Dpp8, Dpy19l3, Dpy19l4, Dr1, Dram1, Drgx, Drosha, Dscc1, Dsn1, Dsp, Dst, Dtd1, Dtl, Dus1l, Dyrk3, Ebf2, Ebf3, Ecpas, Ect2, Edem1, Eef1a1, Eef1b2, Eef1d, Eef1g, Eef2, Eefsec, Eeig2, Efcab7, Egf, Ehhadh, Eif2a, Eif2ak2, Eif2ak4, Eif3a, Eif3c, Eif3d, Eif3j2, Eif4b, Eif4ebp3, Eif5, Eif5a2, Elapor1, Elf5, Elovl2, Elovl6, Elp1, Emc9, Eme1, Eml1, Eml6, Enpp4, Enpp6, Enpp7, Entpd8, Eogt, Ep400, Epb42, Epc2, Epcam, Ephx2, Eprs1, Eps15, Erbb3, Erc1, Ercc5, Ercc6, Ercc6l2, Ergic2, Eri1, Eri2, Esco2, Esf1, Etfbkmt, Ethe1, Etnk2, Etv1, Exo1, Exo5, Exoc3, Exoc4, Exoc7, Exosc2, Exph5, Extl1, Ezh1, F13b, Faah, Fads1, Fads2, Fam111a, Fam13a, Fam149b, Fam161a, Fam171b, Mims1, Fam72a, Fam76b, Fanca, Fancf, Fanci, Fancl, Fancm, Far1, Farp2, Fastkd2, Fat1, Faxc, Fbxl18, Fbxl3, Fbxl5, Fbxo32, Fbxo47, Fbxo5, Fech, Fem1c, Fer1l5, Fermt2, Fgd3, Fgd4, Fgd6, Fgf1, Fgfbp1, Fh1, Fhod3, Firrm, Flt3, Flywch1, Fmn1, Fmn2, Fn3k, Fn3krp, Fndc3a, Foxa1, Frat2, Frk, Frmd4a, Fst, Fstl3, Ftsj3, Fus, Fyco1, Fzd2, G3bp1, G3bp2, Gab2, Gabpa, Gabpb2 (PMID 37019170)
- Gabrb2, Galc, Galm, Galnt7, Gapvd1, Gar1, Gars1, Gata3, Gatad2b, Gbf1, Gcc2, Gcdh, Gcnt2, Gemin5, Gen1, Gfm2, Gfod1, Gfpt1, Gfra3, Gins3, Gins4, Gk5, Gldc, Glg1, Glo1, Glrx, Glyr1, Gmeb1, Gmfb, Gmnn, Gmps, Gnai1, Gnat2, Golga3, Golga5, Golt1b, Gon4l, Gon7, Gosr1, Gpalpp1, Gpam, Gpatch4, Gpatch8, Gpn1, Gpr137c, Gpr20, Gpsm2, Gramd2b, Grem2, Grip1, Grwd1, Gsdme, Gsk3b, Gsr, Gstcd, Gstz1, Gtf2a1, Gtf2f1, Gtf3c1, Gtf3c2, Gtf3c3, Gtf3c4, Gtf3c5, Gtse1, Gtsf1l, Guca2a, Gucd1, Gucy2c, Guf1, Gys2, H1f0, H2ax, H2bc21, H2-T24, H3f3b, Hao2, Hap1, Hapln1, Hapln3, Has1, Hat1, Haus1, Haus5, Haus6, Haus8, Hax1, Hbb-bh1, Hbs1l, Hdac2, Hdac4, Hdac9, Hdc, Hddc3, Hdgfl2, Hdhd2, Hdlbp, Heatr5a, Heatr5b, Heatr6, Hectd1, Hecw2, Helq, Hephl1, Herc1, Herc2, Hgd, Hibch, Hif1an, Hip1, Hip1r, Hipk2, Hirip3, Hmga2, Hmgb1, Hmgb2, Hmgcr, Hmgcs1, Hmgn2, Hmgxb4, Hmmr, Hnf1b, Hnrnpa1, Hnrnpab, Hnrnph3, Hnrnpm, Hnrnpu, Hnrnpul1, Hnrnpul2, Hoxa3, Hoxa4, Hoxa5, Hoxb4, Hoxb5, Hoxb6, Hoxb8, Hoxc4, Hoxc8, Hoxd3, Hoxd9, Hpd, Hpgd, Hps3, Hs6st3, Hsd3b3, Hsd3b6, Hsh2d, Hsp90aa1, Hsp90ab1, Hsp90b1, Hspa12a (PMID 37019170)
- Hspa14, Hspa4, Hspa4l, Hspa9, Hsph1, Htatip2, Htr1d, Hycc2, Iars1, Ibtk, Ice1, Idi1, Ift140, Ift80, Ift81, Ighmbp2, Igsf11, Igsf3, Il1b, Il1rap, Il21r, Il36g, Ilf3, Immt, Impdh2, Incenp, Inf2, Ing3, Ino80, Ino80c, Ino80d, Ints13, Ints6, Ints7, Invs, Ipcef1, Ipo5, Ipo7, Ipo8, Ipp, Iqgap3, Irs2, Isg20l2, Isl2, Isoc1, Itga2, Itga8, Itga9, Itgav, Itgb3bp, Iws1, Jak1, Jmjd1c, Kalrn, Kank1, Kansl1l, Kars1, Kat6a, Katnal1, Kbtbd2, Kcna1, Kcnf1, Kcnj11, Kcnmb2, Kcnn3, Kcnq1, Kcnu1, Kdm4a, Kdm5a, Kel, Khdrbs1, Kif11, Kif12, Kif13a, Kif14, Kif17, Kif18a, Kif1c, Kif20a, Kif20b, Kif22, Kif23, Kif24, Kif26a, Kif27, Kif2c, Kif5b, Kifap3, Kifc1, Kifc5b, Klc3, Klhl29, Kmt2c, Kmt5b, Kndc1, Knl1, Knop1, Kpna3, Kpnb1, Krcc1, Krt222, Ktn1, Kyat3, Larp4, Larp4b, Larp7, Lars1, Lbr, Lck, Leo1, Letm1, Letm2, Lgals7, Lgr5, Lhpp, Lhx2, Lias, Lifr, Lig1, Lig3, Limch1, Lin28a, Lin7c, Lin9, Tgs1, Lmbrd2, Lmln, Lonp1, Lratd2, Lrif1, Lrp12, Lrpprc, Lrr1, Lrrc40, Lrrc45, Lrrc47, Lrrc58, Lrrc59, Lrrc8b, Lrrk1, Lsm4, Lsm6, Ltbp1, Ltn1, Ly75, Lyar, Lzts1, M1ap, Maco1, Macroh2a1, Mad1l1 (PMID 37019170)
